# Ethylketocyclazocine
Type: chemical
Organism: Homo sapiens
Identifier: CHEBI:4901

Targets:
1. Ethylketocyclazocine (chemical) up-regulates the activity of OPRD1 by chemical activation. PMID 9686407
2. Ethylketocyclazocine (chemical) up-regulates the activity of OPRK1 by chemical activation. PMID 9686407, PMID 9262330
3. Ethylketocyclazocine (chemical) up-regulates the activity of OPRM1 by chemical activation. PMID 9686407